# xanthan biosynthesis locus of Xanthomonas campestris (PUL0226)

Experimentally studied polysaccharide utilization locus (dbCAN-PUL).
Substrate: xanthan
Direction: biosynthesis
Organism: Xanthomonas campestris
Genome: U22511.1, 32-15282
Loci: gumA-M
Evidence: Western Blot
PMID: 23089617
CAZyme families: GT4,GT94,GT70,GT26
Paper: Xanthan chain length is modulated by increasing the availability of the polysaccharide copolymerase protein GumC and the outer membrane polysaccharide export protein GumB. 23089617, Glycobiology. 2013 Feb;23(2):259-72. doi: 10.1093/glycob/cws146. Epub 2012 Oct 22.

Xanthan is a polysaccharide secreted by Xanthomonas campestris that contains pentameric repeat units. The biosynthesis of xanthan involves an operon composed of 12 genes (gumB to gumM). In this study, we analyzed the proteins encoded by gumB and gumC. Membrane fractionation showed that GumB was mainly associated with the outer membrane, whereas GumC was an inner membrane protein. By in silico analysis and specific globomycin inhibition, GumB was characterized as a lipoprotein. By reporter enzyme assays, GumC was shown to contain two transmembrane segments flanking a large periplasmic domain. We confirmed that gumB and gumC mutant strains uncoupled the synthesis of the lipid-linked repeat unit from the polymerization process. We studied the effects of gumB and gumC gene amplification on the production, composition and viscosity of xanthan. Overexpression of GumB, GumC or GumB and GumC simultaneously did not affect the total amount or the chemical composition of the polymer. GumB overexpression did not affect xanthan viscosity; however, a moderate increase in xanthan viscosity was achieved when GumC protein levels were increased 5-fold. Partial degradation of GumC was observed when only that protein was overexpressed; but co-expression of GumB and GumC diminished GumC degradation and resulted in higher xanthan viscosity than individual GumB or GumC overexpression. Compared with xanthan from the wild-type strain, longer polymer chains from the strain that simultaneously overexpressed GumB and GumC were observed by atomic force microscopy. Our results suggest that GumB-GumC protein levels modulate xanthan chain length, which results in altered polymer viscosity.

Genes in order:

gumA, 33-332 (+)
gumB, 1334-1975 (+): transporter, TC 1.B.18.3.7
gumC, 2048-3397 (+): transporter, TC 8.A.3.1.3
gumD, 3640-5094 (+): transporter, TC 9.B.18.1.1
gumE, 5177-6475 (+): transporter, TC 9.B.30.1.1
gumF, 6472-7566 (+): transporter, TC 9.B.97.6.1
gumG, 7563-8702 (+): transporter, TC 9.B.97.6.2
gumH, 8699-9841 (+): CAZyme, GT4
gumI, 9838-10887 (+): CAZyme, GT94
gumJ, 10884-12380 (+): transporter, TC 2.A.66.2.23
gumK, 12760-13647 (+): CAZyme, GT70
gumL, 13689-14483 (+)
gumM, 14491-15282 (+): CAZyme, GT26